PAX6 (paired box 6)
Signalling relations curated in SPIKE. Organism: Homo sapiens.

- Member of: Sox2-Pax6 (complex); Pax6-Six3 (complex); Pax6-Sox2 (complex); PAX (family)
- Upstream: MEIS1 activates (+) PAX6 by transcription regulation. In the ppr [Zhang X 2002, PMID 12183364]
- Upstream: PAX2 inhibits (-) PAX6 by transcription regulation. In the optic cup [Schwarz 1999, PMID 10354469]
- Upstream: VAX1 inhibits (-) PAX6 by transcription regulation. In the optic vesicle [Mui 2005, PMID 15905411]
- Upstream: VAX2 inhibits (-) PAX6 by transcription regulation. In the optic vesicle [Mui 2005, PMID 15905411]
- Upstream: WNT canonical pathway inhibits (-) PAX6 by transcription regulation. In the lens placode [Smith 2005, PMID 16102745]
- Upstream: PKNOX1 activates (+) PAX6 by transcription regulation [Rowan 2010, PMID 20413611]
- Upstream: PAX6 activates (+) PAX6 by transcription regulation [Aota 2003, PMID 12710953] [Ashery-Padan 2000, PMID 11069887]
- Upstream: SIX3 activates (+) PAX6 by transcription regulation [Goudreau G 2002, PMID 12072567]
- Upstream: MEIS2 activates (+) PAX6 by transcription regulation [Zhang X 2002, PMID 12183364]
- Downstream: PAX6 inhibits (-) CRX by transcription regulation. In the optic vesicle [Oron-Karni 2008, PMID 19004853]
- Downstream: PAX6 activates (+) MITF by transcription regulation. In the optic vesicle [Baumer 2003, PMID 12756174]
- Downstream: PAX6 inhibits (-) ASCL1 by transcription regulation. In the optic vesicle [Philips 2005, PMID 15733660]
- Downstream: PAX6 activates (+) FOXG1 by transcription regulation. In the optic cup [Baumer 2002, PMID 12223410]
- Downstream: PAX6 activates (+) TBX5 by transcription regulation [Baumer 2002, PMID 12223410]
- Downstream: PAX6 activates (+) FOXD2 by transcription regulation. In the optic cup [Baumer 2002, PMID 12223410]
- Downstream: PAX6 inhibits (-) VAX1 by transcription regulation. In the optic vesicle [Baumer 2002, PMID 12223410]
- Downstream: PAX6 inhibits (-) PAX2 by transcription regulation. In the optic cup [Schwarz 1999, PMID 10354469]
- Downstream: PAX6 activates (+) SIX6 by transcription regulation. In the optic vesicle [Tetreault 2009, PMID 19146846]
- Downstream: PAX6 activates (+) PROX1 by transcription regulation. In the lens placode [Ashery-Padan 2000, PMID 11069887]
- Downstream: PAX6 activates (+) DKK1 by transcription regulation. In the lens placode [Machon 2010, PMID 20027618]
- Downstream: PAX6 activates (+) SOX2 by transcription regulation. In the lens placode [Smith 2009, PMID 19666824] [Inoue 2007, PMID 17825048]
- Downstream: PAX6 activates (+) CDH2 by transcription regulation [Smith 2009, PMID 19666824]
- Downstream: PAX6 activates (+) SHROOM3 by transcription regulation [Plageman 2010, PMID 20081189]
- Downstream: PAX6 activates (+) PAX6 by transcription regulation [Aota 2003, PMID 12710953] [Ashery-Padan 2000, PMID 11069887]
- Downstream: PAX6 activates (+) SFRP2 by transcription regulation. Ruth Ashery-Padan Lab [Ashery-Padan 2000, PMID 11069887] [Machon 2010, PMID 20027618]
- Downstream: PAX6 activates (+) SFRP1 by transcription regulation [Machon 2010, PMID 20027618]
- Downstream: PAX6 activates (+) FN1 by transcription regulation [Huang 2011, PMID 21540023]
- Downstream: PAX6 activates (+) MAB21L1 by transcription regulation [Yamada 2003, PMID 12642482]
- Downstream: PAX6 activates (+) FOXE3 by transcription regulation [Ormestad M 2002, PMID 11980846]
- Downstream: PAX6 activates (+) MAF by transcription regulation [Reza HM 2002, PMID 12128206]
- Downstream: PAX6 activates (+) SIX3 by transcription regulation [Ashery-Padan 2000, PMID 11069887] [Goudreau G 2002, PMID 12072567]
- Interacts with: IPO13 (IP) [PMID 16189514]; SOX2 [PMID 11358870, 17825048]; TBP (IP) [PMID 16713569]; KPNA3 (IP) [PMID 16713569]; CPSF6 (IP) [PMID 16713569]; HGS (IP) [PMID 16713569]; CSNK2B (IP) [PMID 16713569]; LHX2 (CHIP) [PMID 19146846]; DYNLL1 (Y2H) [PMID 16098226]; MITF (IP) [PMID 16189514]; PLSCR1 (IP) [PMID 16713569]; HOMER3 (Y2H) [PMID 17145710]; WWP2 (IP) [PMID 16713569]; TRIM11 (Y2H) [PMID 16098226, 17145710]; QKI (IP) [PMID 16713569]; MAFG (IP) [PMID 16189514]; SIX3 [PMID 11069920]